Possible Mus musculus genes, matched automatically to the figure's text: Br, oh, tp, Tk1, Fau

Caption: Pathway, enzymes and probes for proliferation imaging. Target enzymes are denoted by italics. Imaging agents that could be used to probe a specific enzyme are shown in the corresponding quadrant. TP specific imaging agents are not yet available. Abbreviations: TK, thymidine kinase; TP, thymidine phosphorylase; TS, thymidylate synthase; dUMP, deoxyuridine monophosphate; TMP, thymidine monophosphate; TDP, thymidine diphosphate; TTP, thymidine triphosphate, FLT, 3'-deoxy-3'-fluorothymidine; FMAU, 1-(2'-deoxy-2'-fluoro-1-β-D-arabinofuranosyl)-methyluracil; FAU, (1-(2’-deoxy-2’-fluoro-β-D-arabinofuranosyl)-uracil; FBAU, 1-(2’-deoxy-2’-fluoro-1-β-D-arabinofuranosyl)-5-bromouracil.
Paper: The Role of DNA synthesis imaging in cancer in the era of targeted therapeutics. Sridhar Nimmagadda, et al. Cancer Metastasis Rev. ;27(4):575-587. PMC3086165, F1
Pathway figure: Pathway, enzymes and probes for proliferation imaging
